EC 2.2.1.1: transketolase (BRENDA) (part 6 of 11)
Reaction: sedoheptulose 7-phosphate + D-glyceraldehyde 3-phosphate = D-ribose 5-phosphate + D-xylulose 5-phosphate

kcat:
- 0.002 s-1 for Hydroxypyruvate (mutant E418A, cofactor N1-methyl-thiamine diphosphate, 25°C, pH 7.6); Saccharomyces cerevisiae [Golbik 2005]
- 0.005 s-1 for Hydroxypyruvate (wild-type, cofactor N1-methyl-thiamine diphosphate, 25°C, pH 7.6); Saccharomyces cerevisiae [Golbik 2005]
- 0.0148 s-1 for D-ribose 5-phosphate; Spinacia oleracea [Teige 1989]
- 0.0187 s-1 for Xylulose 5-phosphate; Spinacia oleracea [Teige 1989]
- 0.05 s-1 for D-arabinose 5-phosphate (D477A); Saccharomyces cerevisiae [Nilsson 1998]
- 0.05 s-1 for D-xylulose 5-phosphate (mutant E418A, cofactor thiamine diphosphate, 25°C, pH 7.6); Saccharomyces cerevisiae [Golbik 2005]
- 0.07 s-1 for D-threose 4-phosphate (D477A); Saccharomyces cerevisiae [Nilsson 1998]
- 0.2 s-1 for 4-formylbenzoic acid (mutant enzyme D469T/R520Q, at pH 7.0 and 22°C); Escherichia coli [Payongsri 2015]
- 0.3 s-1 for 2-deoxy-D-ribose 5-phosphate (wild-type); Saccharomyces cerevisiae [Nilsson 1998]
- 0.3 s-1 for 4-formylbenzoic acid (mutant enzyme S385E/D469T/R520Q, at pH 7.0 and 22°C); Escherichia coli [Payongsri 2015]
- 0.3 s-1 for D-threose 4-phosphate (wild-type); Saccharomyces cerevisiae [Nilsson 1998]
- 0.35 s-1 for D-xylulose 5-phosphate (mutant enzyme R356L, with D-ribose 5-phosphate as cosubstrate, at pH 8.0 and 25°C); Scheffersomyces stipitis [Hsu 2016]
- 0.4 s-1 for 2-deoxy-D-ribose 5-phosphate (D477A); Saccharomyces cerevisiae [Nilsson 1998]
- 0.4 s-1 for D-arabinose 5-phosphate (wild-type); Saccharomyces cerevisiae [Nilsson 1998]
- 0.53 s-1 for D-xylulose 5-phosphate (mutant enzyme R525L, with D-ribose 5-phosphate as cosubstrate, at pH 8.0 and 25°C); Scheffersomyces stipitis [Hsu 2016]
- 0.6 s-1 for 3-Hydroxybenzaldehyde (mutant enzyme S385E/D469T/R520Q, at pH 7.0 and 22°C); Escherichia coli [Payongsri 2015]
- 0.63 s-1 for D-xylulose 5-phosphate (wild-type, cofactor 4-methylamino-thiamine diphosphate, 25°C, pH 7.6); Saccharomyces cerevisiae [Golbik 2005]
- 0.8 s-1 for D-ribose 5-phosphate (D477A); Saccharomyces cerevisiae [Nilsson 1998]
- 1 s-1 for 3-Hydroxybenzaldehyde (mutant enzyme S385T/D469T/R520Q, at pH 7.0 and 22°C); Escherichia coli [Payongsri 2015]
- 1.3 s-1 for 2-deoxy-D-erythrose 4-phosphate (D477A); Saccharomyces cerevisiae [Nilsson 1998]
- 1.4 s-1 for D-erythrose 4-phosphate (D477A); Saccharomyces cerevisiae [Nilsson 1998]
- 1.7 s-1 for 4-formylbenzoic acid (mutant enzyme S385Y/D469T/R520Q, at pH 7.0 and 22°C); Escherichia coli [Payongsri 2015]
- 1.8 s-1 for D-xylulose 5-phosphate (mutant E418A, cofactor N1-methyl-thiamine diphosphate, 25°C, pH 7.6); Saccharomyces cerevisiae [Golbik 2005]
- 104000 s-1 for D-erythrose 4-phosphate (with excess D-xylose 5-phosphate as cosubstrate, at pH 7.5 and 37°C); Salmonella enterica subsp. enterica serovar Typhimurium [Shaw 2018]
- 112 s-1 for D-fructose 6-phosphate (isoform TKTp, at pH 7.7 and 55°C); Bacillus methanolicus [Markert 2014]
- 13 s-1 for D-ribose 5-phosphate (isoform TKTc, at pH 7.5 and 55°C); Bacillus methanolicus [Markert 2014]
- 13.2 s-1 for 3-formylbenzoic acid (mutant enzyme D469T, at pH 7.0 and 22°C); Escherichia coli [Payongsri 2015]
- 131000 s-1 for D-xylulose 5-phosphate (with excess D-ribose 5-phosphate as cosubstrate, at pH 7.5 and 37°C); Salmonella enterica subsp. enterica serovar Typhimurium [Shaw 2018]
- 1350 s-1 for D-ribose 5-phosphate (with excess D-xylose 5-phosphate as cosubstrate, at pH 7.5 and 37°C); Salmonella enterica subsp. enterica serovar Typhimurium [Shaw 2018]
- 1390 s-1 for D-erythrose 4-phosphate (with excess D-xylose 5-phosphate as cosubstrate, at pH 7.5 and 37°C); Salmonella enterica subsp. enterica serovar Typhimurium [Shaw 2018]
- 18.02 s-1 for D-xylulose 5-phosphate (wild type enzyme, with D-erythrose 4-phosphate as cosubstrate, at pH 8.0 and 25°C); Scheffersomyces stipitis [Hsu 2016]
- 18.56 s-1 for D-xylulose 5-phosphate (mutant enzyme H27A, with D-ribose 5-phosphate as cosubstrate, at pH 8.0 and 25°C); Scheffersomyces stipitis [Hsu 2016]
- 2.1 s-1 for 3-Hydroxybenzaldehyde (mutant enzyme S385Y/D469T/R520Q, at pH 7.0 and 22°C); Escherichia coli [Payongsri 2015]
- 2.1 s-1 for 4-formylbenzoic acid (mutant enzyme S385T/D469T/R520Q, at pH 7.0 and 22°C); Escherichia coli [Payongsri 2015]
- 2.5 s-1 for Hydroxypyruvate (wild-type, cofactor 4-methylamino-thiamine diphosphate, 25°C, pH 7.6); Saccharomyces cerevisiae [Golbik 2005]
- 20.58 s-1 for sedoheptulose 7-phosphate (mutant enzyme H27A, with D-ribose 5-phosphate as cosubstrate, at pH 8.0 and 25°C); Scheffersomyces stipitis [Hsu 2016]
- 21 s-1 for D-ribose 5-phosphate (isoform TKTp, at pH 7.7 and 55°C); Bacillus methanolicus [Markert 2014]
- 25.31 s-1 for D-xylulose 5-phosphate (wild type enzyme, with D-ribose 5-phosphate as cosubstrate, at pH 8.0 and 25°C); Scheffersomyces stipitis [Hsu 2016]
- 26.87 s-1 for D-fructose 6-phosphate (wild type enzyme, at pH 8.0 and 25°C); Scheffersomyces stipitis [Hsu 2016]
- 28.642 s-1 for sedoheptulose 7-phosphate (wild type enzyme, at pH 8.0 and 25°C); Scheffersomyces stipitis [Hsu 2016]
- 3.1 s-1 for D-xylulose 5-phosphate (His-tagged recombinant enzyme, pH 7.6, 30°C); Homo sapiens [Mitschke 2010]
- 34 s-1 for 3-formylbenzoic acid (mutant enzyme S385E/D469T/R520Q, at pH 7.0 and 22°C); Escherichia coli [Payongsri 2015]
- 4.9 s-1 for 2-deoxy-D-erythrose 4-phosphate (wild-type); Saccharomyces cerevisiae [Nilsson 1998]
- 40 s-1 for D-xylulose 5-phosphate (isoform TKTc, at pH 7.5 and 55°C); Bacillus methanolicus [Markert 2014]
- 410000 s-1 for lithium beta-hydroxypyruvate (pH 7.0, 25°C); Escherichia coli [Matosevic 2009]
- 44.5 s-1 for Hydroxypyruvate (wild-type, cofactor thiamine diphosphate, 25°C, pH 7.6); Saccharomyces cerevisiae [Golbik 2005]
- 45 s-1 for D-xylulose 5-phosphate (wild-type, cofactor thiamine diphosphate, 25°C, pH 7.6); Saccharomyces cerevisiae [Golbik 2005]
- 46 s-1 for D-ribose 5-phosphate (wild-type); Saccharomyces cerevisiae [Nilsson 1998]
- 48 s-1 for D-glyceraldehyde 3-phosphate (isoform TKTp, at pH 7.7 and 55°C); Bacillus methanolicus [Markert 2014]
- 5 s-1 for 4-formylbenzoic acid (mutant enzyme D469T, at pH 7.0 and 22°C); Escherichia coli [Payongsri 2015]
- 5 s-1 for D-xylulose 5-phosphate (wild-type, cofactor N1-methyl-thiamine diphosphate, 25°C, pH 7.6); Saccharomyces cerevisiae [Golbik 2005]
- 52500 s-1 for D-xylulose 5-phosphate (with excess D-erythrose 4-phosphate as cosubstrate, at pH 7.5 and 37°C); Salmonella enterica subsp. enterica serovar Typhimurium [Shaw 2018]
- 54 s-1 for D-xylulose 5-phosphate (isoform TKTp, at pH 7.7 and 55°C); Bacillus methanolicus [Markert 2014]
- 56.7 s-1 for D-ribose 5-phosphate; Saccharomyces cerevisiae [Racker 1961]
- 56.7 s-1 for Xylulose 5-phosphate; Saccharomyces cerevisiae [Racker 1961]
- 6 s-1 for 3-formylbenzoic acid (mutant enzyme D469T/R520Q, at pH 7.0 and 22°C); Escherichia coli [Payongsri 2015]
- 6.3 s-1 for D-xylulose 5-phosphate (recombinant enzyme, pH 7.6, 30°C); Homo sapiens [Mitschke 2010]
- 671 s-1 for D-xylulose 5-phosphate (with excess D-erythrose 4-phosphate as cosubstrate, at pH 7.5 and 37°C); Salmonella enterica subsp. enterica serovar Typhimurium [Shaw 2018]
- 67100 s-1 for D-ribose 5-phosphate (with excess D-xylose 5-phosphate as cosubstrate, at pH 7.5 and 37°C); Salmonella enterica subsp. enterica serovar Typhimurium [Shaw 2018]
- 69 s-1 for D-erythrose 4-phosphate (wild-type); Saccharomyces cerevisiae [Nilsson 1998]
- 7 s-1 for 3-formylbenzoic acid (mutant enzyme S385Y/D469T/R520Q, at pH 7.0 and 22°C); Escherichia coli [Payongsri 2015]
- 7.3 s-1 for 3-formylbenzoic acid (mutant enzyme S385T/D469T/R520Q, at pH 7.0 and 22°C); Escherichia coli [Payongsri 2015]
- 71400 s-1 for D-xylulose 5-phosphate (with excess D-erythrose 4-phosphate as cosubstrate, at pH 7.5 and 37°C); Salmonella enterica subsp. enterica serovar Typhimurium [Shaw 2018]
- 78500 s-1 for D-xylulose 5-phosphate (with excess D-ribose 5-phosphate as cosubstrate, at pH 7.5 and 37°C); Salmonella enterica subsp. enterica serovar Typhimurium [Shaw 2018]
- 8.4 s-1 for D-ribose-5-phosphate (pH 7.5); Leishmania mexicana [Veitch 2004]
- 816 s-1 for D-xylulose 5-phosphate (with excess D-ribose 5-phosphate as cosubstrate, at pH 7.5 and 37°C); Salmonella enterica subsp. enterica serovar Typhimurium [Shaw 2018]
- 82 s-1 for D-fructose 6-phosphate (isoform TKTc, at pH 7.5 and 55°C); Bacillus methanolicus [Markert 2014]
- 86500 s-1 for D-erythrose 4-phosphate (with excess D-xylose 5-phosphate as cosubstrate, at pH 7.5 and 37°C); Salmonella enterica subsp. enterica serovar Typhimurium [Shaw 2018]
- 95400 s-1 for D-ribose 5-phosphate (with excess D-xylose 5-phosphate as cosubstrate, at pH 7.5 and 37°C); Salmonella enterica subsp. enterica serovar Typhimurium [Shaw 2018]
- 99 s-1 for D-glyceraldehyde 3-phosphate (isoform TKTc, at pH 7.5 and 55°C); Bacillus methanolicus [Markert 2014]

kcat/KM:
- 0.0024 mM-1 s-1 for 3-Hydroxybenzaldehyde (mutant enzyme S385E/D469T/R520Q, at pH 7.0 and 22°C); Escherichia coli [Payongsri 2015]
- 0.0046 mM-1 s-1 for 4-formylbenzoic acid (mutant enzyme S385E/D469T/R520Q, at pH 7.0 and 22°C); Escherichia coli [Payongsri 2015]
- 0.0054 mM-1 s-1 for 3-Hydroxybenzaldehyde (mutant enzyme S385Y/D469T/R520Q, at pH 7.0 and 22°C); Escherichia coli [Payongsri 2015]
- 0.0055 mM-1 s-1 for 3-Hydroxybenzaldehyde (mutant enzyme S385T/D469T/R520Q, at pH 7.0 and 22°C); Escherichia coli [Payongsri 2015]
- 0.0081 mM-1 s-1 for 4-formylbenzoic acid (mutant enzyme D469T/R520Q, at pH 7.0 and 22°C); Escherichia coli [Payongsri 2015]
- 0.02 mM-1 s-1 for 4-formylbenzoic acid (mutant enzyme D469T, at pH 7.0 and 22°C); Escherichia coli [Payongsri 2015]
- 0.09 mM-1 s-1 for 4-formylbenzoic acid (mutant enzyme S385T/D469T/R520Q, at pH 7.0 and 22°C); Escherichia coli [Payongsri 2015]
- 0.11 mM-1 s-1 for 4-formylbenzoic acid (mutant enzyme S385Y/D469T/R520Q, at pH 7.0 and 22°C); Escherichia coli [Payongsri 2015]
- 0.24 mM-1 s-1 for 3-formylbenzoic acid (mutant enzyme D469T, at pH 7.0 and 22°C); Escherichia coli [Payongsri 2015]
- 0.47 mM-1 s-1 for 3-formylbenzoic acid (mutant enzyme D469T/R520Q, at pH 7.0 and 22°C); Escherichia coli [Payongsri 2015]
- 0.66 mM-1 s-1 for D-xylulose 5-phosphate (mutant enzyme R356L, with D-ribose 5-phosphate as cosubstrate, at pH 8.0 and 25°C); Scheffersomyces stipitis [Hsu 2016]
- 0.78 mM-1 s-1 for D-xylulose 5-phosphate (mutant enzyme R525L, with D-ribose 5-phosphate as cosubstrate, at pH 8.0 and 25°C); Scheffersomyces stipitis [Hsu 2016]
- 1.9 mM-1 s-1 for 3-formylbenzoic acid (mutant enzyme S385E/D469T/R520Q, at pH 7.0 and 22°C); Escherichia coli [Payongsri 2015]
- 102000 mM-1 s-1 for D-ribose 5-phosphate (with excess D-xylose 5-phosphate as cosubstrate, at pH 7.5 and 37°C); Salmonella enterica subsp. enterica serovar Typhimurium [Shaw 2018]
- 1050000 mM-1 s-1 for D-erythrose 4-phosphate (with excess D-xylose 5-phosphate as cosubstrate, at pH 7.5 and 37°C); Salmonella enterica subsp. enterica serovar Typhimurium [Shaw 2018]
- 106000 mM-1 s-1 for D-erythrose 4-phosphate (with excess D-xylose 5-phosphate as cosubstrate, at pH 7.5 and 37°C); Salmonella enterica subsp. enterica serovar Typhimurium [Shaw 2018]
- 108 mM-1 s-1 for D-glyceraldehyde 3-phosphate (isoform TKTc, at pH 7.5 and 55°C); Bacillus methanolicus [Markert 2014]
- 10800 mM-1 s-1 for D-xylulose 5-phosphate (with excess D-ribose 5-phosphate as cosubstrate, at pH 7.5 and 37°C); Salmonella enterica subsp. enterica serovar Typhimurium [Shaw 2018]
- 109 mM-1 s-1 for D-ribose 5-phosphate (isoform TKTc, at pH 7.5 and 55°C); Bacillus methanolicus [Markert 2014]
- 115 mM-1 s-1 for D-fructose 6-phosphate (isoform TKTc, at pH 7.5 and 55°C); Bacillus methanolicus [Markert 2014]
- 120 mM-1 s-1 for D-xylulose 5-phosphate (wild type enzyme, with D-erythrose 4-phosphate as cosubstrate, at pH 8.0 and 25°C); Scheffersomyces stipitis [Hsu 2016]
- 131000 mM-1 s-1 for D-ribose 5-phosphate (with excess D-xylose 5-phosphate as cosubstrate, at pH 7.5 and 37°C); Salmonella enterica subsp. enterica serovar Typhimurium [Shaw 2018]
- 140 mM-1 s-1 for D-xylulose 5-phosphate (wild type enzyme, with D-ribose 5-phosphate as cosubstrate, at pH 8.0 and 25°C); Scheffersomyces stipitis [Hsu 2016]
- 231 mM-1 s-1 for D-xylulose 5-phosphate (isoform TKTp, at pH 7.7 and 55°C); Bacillus methanolicus [Markert 2014]
- 23200 mM-1 s-1 for D-ribose 5-phosphate (with excess D-xylose 5-phosphate as cosubstrate, at pH 7.5 and 37°C); Salmonella enterica subsp. enterica serovar Typhimurium [Shaw 2018]
- 264 mM-1 s-1 for D-xylulose 5-phosphate (isoform TKTc, at pH 7.5 and 55°C); Bacillus methanolicus [Markert 2014]
- 269000 mM-1 s-1 for D-xylulose 5-phosphate (with excess D-ribose 5-phosphate as cosubstrate, at pH 7.5 and 37°C); Salmonella enterica subsp. enterica serovar Typhimurium [Shaw 2018]
- 299000 mM-1 s-1 for D-xylulose 5-phosphate (with excess D-erythrose 4-phosphate as cosubstrate, at pH 7.5 and 37°C); Salmonella enterica subsp. enterica serovar Typhimurium [Shaw 2018]
- 4.25 mM-1 s-1 for 3-formylbenzoic acid (mutant enzyme S385T/D469T/R520Q, at pH 7.0 and 22°C); Escherichia coli [Payongsri 2015]
- 422000 mM-1 s-1 for D-xylulose 5-phosphate (with excess D-erythrose 4-phosphate as cosubstrate, at pH 7.5 and 37°C); Salmonella enterica subsp. enterica serovar Typhimurium [Shaw 2018]
- 448 mM-1 s-1 for D-fructose 6-phosphate (isoform TKTp, at pH 7.7 and 55°C); Bacillus methanolicus [Markert 2014]
- 477000 mM-1 s-1 for D-xylulose 5-phosphate (with excess D-ribose 5-phosphate as cosubstrate, at pH 7.5 and 37°C); Salmonella enterica subsp. enterica serovar Typhimurium [Shaw 2018]
- 5.4 mM-1 s-1 for 3-formylbenzoic acid (mutant enzyme S385Y/D469T/R520Q, at pH 7.0 and 22°C); Escherichia coli [Payongsri 2015]
- 5580 mM-1 s-1 for D-xylulose 5-phosphate (with excess D-erythrose 4-phosphate as cosubstrate, at pH 7.5 and 37°C); Salmonella enterica subsp. enterica serovar Typhimurium [Shaw 2018]
- 60700 mM-1 s-1 for D-erythrose 4-phosphate (with excess D-xylose 5-phosphate as cosubstrate, at pH 7.5 and 37°C); Salmonella enterica subsp. enterica serovar Typhimurium [Shaw 2018]
- 70 mM-1 s-1 for sedoheptulose 7-phosphate (mutant enzyme H27A, with D-ribose 5-phosphate as cosubstrate, at pH 8.0 and 25°C); Scheffersomyces stipitis [Hsu 2016]
- 71 mM-1 s-1 for D-glyceraldehyde 3-phosphate (isoform TKTp, at pH 7.7 and 55°C); Bacillus methanolicus [Markert 2014]
- 80 mM-1 s-1 for D-xylulose 5-phosphate (mutant enzyme H27A, with D-ribose 5-phosphate as cosubstrate, at pH 8.0 and 25°C); Scheffersomyces stipitis [Hsu 2016]
- 84 mM-1 s-1 for D-ribose 5-phosphate (isoform TKTp, at pH 7.7 and 55°C); Bacillus methanolicus [Markert 2014]
- 910 mM-1 s-1 for sedoheptulose 7-phosphate (wild type enzyme, at pH 8.0 and 25°C); Scheffersomyces stipitis [Hsu 2016]
- 920 mM-1 s-1 for D-fructose 6-phosphate (wild type enzyme, at pH 8.0 and 25°C); Scheffersomyces stipitis [Hsu 2016]

Specific activity:
- 0.0012 µmol/min/mg (mutant R520I, in the presence of 50 mM Li-hydroxypyruvate, 50 mM propionaldehyde, and 50 mM Tris-HCl, 2.4 mM thiamine diphosphate, 9 mM MgCl2, pH 7.0); Escherichia coli [Hibbert 2008]
- 0.0014 µmol/min/mg (mutant S188T, in the presence of 50 mM Li-hydroxypyruvate, 50 mM propionaldehyde, and 50 mM Tris-HCl, 2.4 mM thiamine diphosphate, 9 mM MgCl2, pH 7.0); Escherichia coli [Hibbert 2008]
- 0.0018 µmol/min/mg (mutant S188R, in the presence of 50 mM Li-hydroxypyruvate, 50 mM propionaldehyde, and 50 mM Tris-HCl, 2.4 mM thiamine diphosphate, 9 mM MgCl2, pH 7.0); Escherichia coli [Hibbert 2008]
- 0.002 µmol/min/mg (mutant D259Stop, in the presence of 50 mM Li-hydroxypyruvate, 50 mM propionaldehyde, and 50 mM Tris-HCl, 2.4 mM thiamine diphosphate, 9 mM MgCl2, pH 7.0); Escherichia coli [Hibbert 2008]
- 0.007 µmol/min/mg (mutant H461Y, in the presence of 50 mM Li-hydroxypyruvate, 50 mM propionaldehyde, and 50 mM Tris-HCl, 2.4 mM thiamine diphosphate, 9 mM MgCl2, pH 7.0); Escherichia coli [Hibbert 2008]
- 0.008 µmol/min/mg (mutant H100A and mutant H100V, in the presence of 50 mM Li-hydroxypyruvate, 50 mM propionaldehyde, and 50 mM Tris-HCl, 2.4 mM thiamine diphosphate, 9 mM MgCl2, pH 7.0); Escherichia coli [Hibbert 2008]
- 0.0086 µmol/min/mg (mutant R520G, in the presence of 50 mM Li-hydroxypyruvate, 50 mM propionaldehyde, and 50 mM Tris-HCl, 2.4 mM thiamine diphosphate, 9 mM MgCl2, pH 7.0); Escherichia coli [Hibbert 2008]
- 0.009 µmol/min/mg (mutant R520P, in the presence of 50 mM Li-hydroxypyruvate, 50 mM propionaldehyde, and 50 mM Tris-HCl, 2.4 mM thiamine diphosphate, 9 mM MgCl2, pH 7.0); Escherichia coli [Hibbert 2008]
- 0.013 µmol/min/mg (mutant H461Q, in the presence of 50 mM Li-hydroxypyruvate, 50 mM propionaldehyde, and 50 mM Tris-HCl, 2.4 mM thiamine diphosphate, 9 mM MgCl2, pH 7.0); Escherichia coli [Hibbert 2008]
- 0.02 µmol/min/mg (mutant D469S, in the presence of 50 mM Li-hydroxypyruvate, 50 mM propionaldehyde, and 50 mM Tris-HCl, 2.4 mM thiamine diphosphate, 9 mM MgCl2, pH 7.0); Escherichia coli [Hibbert 2008]
- 0.022 µmol/min/mg (mutant S188Q, in the presence of 50 mM Li-hydroxypyruvate, 50 mM propionaldehyde, and 50 mM Tris-HCl, 2.4 mM thiamine diphosphate, 9 mM MgCl2, pH 7.0); Escherichia coli [Hibbert 2008]
- 0.025 µmol/min/mg (mutant H26V, in the presence of 50 mM Li-hydroxypyruvate, 50 mM glycolaldehyde, and 50 mM Tris-HCl, 2.4 mM thiamine diphosphate, 9 mM MgCl2, pH 7.0); Escherichia coli [Hibbert 2008]
- 0.027 µmol/min/mg (mutant A29D, in the presence of 50 mM Li-hydroxypyruvate, 50 mM propionaldehyde, and 50 mM Tris-HCl, 2.4 mM thiamine diphosphate, 9 mM MgCl2, pH 7.0); Escherichia coli [Hibbert 2008]
- 0.028 µmol/min/mg (mutant H100I and mutant H26V, in the presence of 50 mM Li-hydroxypyruvate, 50 mM propionaldehyde, and 50 mM Tris-HCl, 2.4 mM thiamine diphosphate, 9 mM MgCl2, pH 7.0); Escherichia coli [Hibbert 2008]
- 0.029 µmol/min/mg (wild-type, in the presence of 50 mM Li-hydroxypyruvate, 50 mM propionaldehyde, and 50 mM Tris-HCl, 2.4 mM thiamine diphosphate, 9 mM MgCl2, pH 7.0); Escherichia coli [Hibbert 2008]
- 0.036 µmol/min/mg (mutant H26K, in the presence of 50 mM Li-hydroxypyruvate, 50 mM propionaldehyde, and 50 mM Tris-HCl, 2.4 mM thiamine diphosphate, 9 mM MgCl2, pH 7.0); Escherichia coli [Hibbert 2008]
- 0.04 µmol/min/mg (mutant H461S, in the presence of 50 mM Li-hydroxypyruvate, 50 mM propionaldehyde, and 50 mM Tris-HCl, 2.4 mM thiamine diphosphate, 9 mM MgCl2, pH 7.0. Mutant D469Y, in the presence of 50 mM Li-hydroxypyruvate, 50 mM glycolaldehydee, and 50 mM Tris-HCl, 2.4 mM thiamine diphosphate, 9 mM MgCl2, pH 7.0); Escherichia coli [Hibbert 2008]
- 0.043 µmol/min/mg (mutant R358P, in the presence of 50 mM Li-hydroxypyruvate, 50 mM propionaldehyde, and 50 mM Tris-HCl, 2.4 mM thiamine diphosphate, 9 mM MgCl2, pH 7.0); Escherichia coli [Hibbert 2008]
- 0.05 µmol/min/mg (mutant D259G, in the presence of 50 mM Li-hydroxypyruvate, 50 mM propionaldehyde, and 50 mM Tris-HCl, 2.4 mM thiamine diphosphate, 9 mM MgCl2, pH 7.0); Escherichia coli [Hibbert 2008]
- 0.055 µmol/min/mg (mutant R358I, in the presence of 50 mM Li-hydroxypyruvate, 50 mM propionaldehyde, and 50 mM Tris-HCl, 2.4 mM thiamine diphosphate, 9 mM MgCl2, pH 7.0); Escherichia coli [Hibbert 2008]
- 0.063 µmol/min/mg (mutant H26T, in the presence of 50 mM Li-hydroxypyruvate, 50 mM propionaldehyde, and 50 mM Tris-HCl, 2.4 mM thiamine diphosphate, 9 mM MgCl2, pH 7.0); Escherichia coli [Hibbert 2008]
- 0.066 µmol/min/mg (mutant D259A and mutant H26A, in the presence of 50 mM Li-hydroxypyruvate, 50 mM propionaldehyde, and 50 mM Tris-HCl, 2.4 mM thiamine diphosphate, 9 mM MgCl2, pH 7.0); Escherichia coli [Hibbert 2008]
- 0.09 µmol/min/mg (mutant H100V, in the presence of 50 mM Li-hydroxypyruvate, 50 mM glycolaldehyde, and 50 mM Tris-HCl, 2.4 mM thiamine diphosphate, 9 mM MgCl2, pH 7.0); Escherichia coli [Hibbert 2008]
- 0.1 µmol/min/mg (mutant A29E, in the presence of 50 mM Li-hydroxypyruvate, 50 mM propionaldehyde, and 50 mM Tris-HCl, 2.4 mM thiamine diphosphate, 9 mM MgCl2, pH 7.0); Escherichia coli [Hibbert 2008]
- 0.11 µmol/min/mg (mutant S188R, in the presence of 50 mM Li-hydroxypyruvate, 50 mM glycolaldehyde, and 50 mM Tris-HCl, 2.4 mM thiamine diphosphate, 9 mM MgCl2, pH 7.0); Escherichia coli [Hibbert 2008]
- 0.12 µmol/min/mg (mutant D259Stop, in the presence of 50 mM Li-hydroxypyruvate, 50 mM glycolaldehyde, and 50 mM Tris-HCl, 2.4 mM thiamine diphosphate, 9 mM MgCl2, pH 7.0); Escherichia coli [Hibbert 2008]
- 0.125 µmol/min/mg (mutant D469A, in the presence of 50 mM Li-hydroxypyruvate, 50 mM propionaldehyde, and 50 mM Tris-HCl, 2.4 mM thiamine diphosphate, 9 mM MgCl2, pH 7.0); Escherichia coli [Hibbert 2008]
- 0.127 µmol/min/mg (mutant D469Y, in the presence of 50 mM Li-hydroxypyruvate, 50 mM propionaldehyde, and 50 mM Tris-HCl, 2.4 mM thiamine diphosphate, 9 mM MgCl2, pH 7.0); Escherichia coli [Hibbert 2008]
- 0.13 µmol/min/mg (mutant H100A and mutant S188T, in the presence of 50 mM Li-hydroxypyruvate, 50 mM glycolaldehyde, and 50 mM Tris-HCl, 2.4 mM thiamine diphosphate, 9 mM MgCl2, pH 7.0); Escherichia coli [Hibbert 2008]
- 0.14 µmol/min/mg (mutant D469T, mutant R520V and mutant R520Stop, in the presence of 50 mM Li-hydroxypyruvate, 50 mM propionaldehyde, and 50 mM Tris-HCl, 2.4 mM thiamine diphosphate, 9 mM MgCl2, pH 7.0); Escherichia coli [Hibbert 2008]
- 0.14 µmol/min/mg (mutant R520Stop, in the presence of 50 mM Li-hydroxypyruvate, 50 mM propionaldehyde, and 50 mM Tris-HCl, 2.4 mM thiamine diphosphate, 9 mM MgCl2, pH 7.0); Escherichia coli [Hibbert 2008]
- 0.16 µmol/min/mg (mutant H26T, in the presence of 50 mM Li-hydroxypyruvate, 50 mM glycolaldehyde, and 50 mM Tris-HCl, 2.4 mM thiamine diphosphate, 9 mM MgCl2, pH 7.0); Escherichia coli [Hibbert 2008]
- 0.26 µmol/min/mg (mutant H26A, in the presence of 50 mM Li-hydroxypyruvate, 50 mM glycolaldehyde, and 50 mM Tris-HCl, 2.4 mM thiamine diphosphate, 9 mM MgCl2, pH 7.0); Escherichia coli [Hibbert 2008]
- 0.31 µmol/min/mg (mutant H26K, in the presence of 50 mM Li-hydroxypyruvate, 50 mM glycolaldehyde, and 50 mM Tris-HCl, 2.4 mM thiamine diphosphate, 9 mM MgCl2, pH 7.0); Escherichia coli [Hibbert 2008]
- 0.37 µmol/min/mg (crude extract without thiamine addition); Moniliella megachiliensis [Sawada 2009]
- 0.37 µmol/min/mg (mutant D469T, in the presence of 50 mM Li-hydroxypyruvate, 50 mM glycolaldehyde, and 50 mM Tris-HCl, 2.4 mM thiamine diphosphate, 9 mM MgCl2, pH 7.0); Escherichia coli [Hibbert 2008]
- 0.42 µmol/min/mg (mutant R520I, in the presence of 50 mM Li-hydroxypyruvate, 50 mM glycolaldehyde, and 50 mM Tris-HCl, 2.4 mM thiamine diphosphate, 9 mM MgCl2, pH 7.0); Escherichia coli [Hibbert 2008]
- 0.43 µmol/min/mg (mutant D469S, in the presence of 50 mM Li-hydroxypyruvate, 50 mM glycolaldehyde, and 50 mM Tris-HCl, 2.4 mM thiamine diphosphate, 9 mM MgCl2, pH 7.0); Escherichia coli [Hibbert 2008]
- 0.48 µmol/min/mg (mutant H461Y, in the presence of 50 mM Li-hydroxypyruvate, 50 mM glycolaldehyde, and 50 mM Tris-HCl, 2.4 mM thiamine diphosphate, 9 mM MgCl2, pH 7.0); Escherichia coli [Hibbert 2008]
- 0.52 µmol/min/mg (mutant H461Q, in the presence of 50 mM Li-hydroxypyruvate, 50 mM glycolaldehyde, and 50 mM Tris-HCl, 2.4 mM thiamine diphosphate, 9 mM MgCl2, pH 7.0); Escherichia coli [Hibbert 2008]
- 0.57 µmol/min/mg; Escherichia coli [Lee 2008]
- 0.61 µmol/min/mg (mutant D469A, in the presence of 50 mM Li-hydroxypyruvate, 50 mM glycolaldehydee, and 50 mM Tris-HCl, 2.4 mM thiamine diphosphate, 9 mM MgCl2, pH 7.0); Escherichia coli [Hibbert 2008]
- 0.65 µmol/min/mg (wild-type, in the presence of 50 mM hydroxypyruvate, 50 mM glycolaldehyde, and 50 mM Tris-HCl, 2.4 mM thiamine diphosphate, 9 mM MgCl2, pH 7.0); Escherichia coli [Hibbert 2007]
- 0.77 µmol/min/mg (crude extract with 4 mg/l added thiamine); Moniliella megachiliensis [Sawada 2009]
- 0.88 µmol/min/mg; Sus scrofa [Kochetov 1982b, Philippov 1980]
- 0.88 µmol/min/mg (mutant H100I, in the presence of 50 mM Li-hydroxypyruvate, 50 mM glycolaldehyde, and 50 mM Tris-HCl, 2.4 mM thiamine diphosphate, 9 mM MgCl2, pH 7.0); Escherichia coli [Hibbert 2008]
- 1 µmol/min/mg (mutant R358P, in the presence of 50 mM hydroxypyruvate, 50 mM glycolaldehyde, and 50 mM Tris-HCl, 2.4 mM thiamine diphosphate, 9 mM MgCl2, pH 7.0); Escherichia coli [Hibbert 2007]
- 1.24 µmol/min/mg; Alcaligenes faecalis [Domagk 1965]
- 1.3 µmol/min/mg (mutant D259G, in the presence of 50 mM hydroxypyruvate, 50 mM glycolaldehyde, and 50 mM Tris-HCl, 2.4 mM thiamine diphosphate, 9 mM MgCl2, pH 7.0); Escherichia coli [Hibbert 2007]
- 1.37 µmol/min/mg (mutant R358I, in the presence of 50 mM hydroxypyruvate, 50 mM glycolaldehyde, and 50 mM Tris-HCl, 2.4 mM thiamine diphosphate, 9 mM MgCl2, pH 7.0); Escherichia coli [Hibbert 2007]
- 1.4 µmol/min/mg (mutant R520G, in the presence of 50 mM hydroxypyruvate, 50 mM glycolaldehyde, and 50 mM Tris-HCl, 2.4 mM thiamine diphosphate, 9 mM MgCl2, pH 7.0); Escherichia coli [Hibbert 2007]
- 1.5 µmol/min/mg; Rattus norvegicus [Kochetov 1982b]
- 1.5 µmol/min/mg (mutant D259A, in the presence of 50 mM hydroxypyruvate, 50 mM glycolaldehyde, and 50 mM Tris-HCl, 2.4 mM thiamine diphosphate, 9 mM MgCl2, pH 7.0); Escherichia coli [Hibbert 2007]
- 1.5 µmol/min/mg (mutant R520P, in the presence of 50 mM hydroxypyruvate, 50 mM glycolaldehyde, and 50 mM Tris-HCl, 2.4 mM thiamine diphosphate, 9 mM MgCl2, pH 7.0); Escherichia coli [Hibbert 2007]
- 1.5 µmol/min/mg (mutant S188Q, in the presence of 50 mM hydroxypyruvate, 50 mM glycolaldehyde, and 50 mM Tris-HCl, 2.4 mM thiamine diphosphate, 9 mM MgCl2, pH 7.0); Escherichia coli [Hibbert 2007]
- 1.6 µmol/min/mg; Triticum aestivum [Murphy 1982]
- 1.7 µmol/min/mg (pH 7.5); Leishmania mexicana [Veitch 2004]
- 1.8 µmol/min/mg (mutant A29D, in the presence of 50 mM hydroxypyruvate, 50 mM glycolaldehyde, and 50 mM Tris-HCl, 2.4 mM thiamine diphosphate, 9 mM MgCl2, pH 7.0); Escherichia coli [Hibbert 2007]
- 1.8 µmol/min/mg (using 10 mM D-glyceraldehyde 3-phosphate); Leishmania mexicana [Naula 2008]
- 1.95 µmol/min/mg (mutant A29E, in the presence of 50 mM hydroxypyruvate, 50 mM glycolaldehyde, and 50 mM Tris-HCl, 2.4 mM thiamine diphosphate, 9 mM MgCl2, pH 7.0); Escherichia coli [Hibbert 2007]
- 10.27 µmol/min/mg; Homo sapiens [Mocali 1989]
- 12 µmol/min/mg; Spinacia oleracea [Teige 1989]
- 18 µmol/min/mg; Saccharomyces cerevisiae [Demuynck 1990]
- 2.3 µmol/min/mg (mutant R520Stop, in the presence of 50 mM hydroxypyruvate, 50 mM glycolaldehyde, and 50 mM Tris-HCl, 2.4 mM thiamine diphosphate, 9 mM MgCl2, pH 7.0); Escherichia coli [Hibbert 2007]
- 2.3 µmol/min/mg (mutant R520V, in the presence of 50 mM hydroxypyruvate, 50 mM glycolaldehyde, and 50 mM Tris-HCl, 2.4 mM thiamine diphosphate, 9 mM MgCl2, pH 7.0); Escherichia coli [Hibbert 2007]
- 2.7 µmol/min/mg (His-tagged recombinant enzyme, pH 7.6, 30°C); Homo sapiens [Mitschke 2010]
- 2.7 µmol/min/mg (mutant C160A, pH 7.8, 25°C); Cereibacter sphaeroides [Bobst 2004]
- 20 µmol/min/mg; Saccharomyces cerevisiae [Kochetov 1982b, Yurshev 2007, Sevostyanova 2008]
- 21.8 µmol/min/mg (mutant C160S, pH 7.9, 25°C); Cereibacter sphaeroides [Bobst 2004]
- 24 µmol/min/mg; Saccharomyces cerevisiae [Racker 1961]
- 25 µmol/min/mg; Cyberlindnera jadinii [Klein 1977]
- 3.14 µmol/min/mg (mutant H461S, in the presence of 50 mM hydroxypyruvate, 50 mM glycolaldehyde, and 50 mM Tris-HCl, 2.4 mM thiamine diphosphate, 9 mM MgCl2, pH 7.0); Escherichia coli [Hibbert 2007]
- 3.2-3.9 µmol/min/mg; Homo sapiens [Takeuchi 1986]
- 3.64 µmol/min/mg (pH 7.6, 22°C); Homo sapiens [Meshalkina 2010]
- 30.1 µmol/min/mg (mutant C160D, pH 8.5, 25°C); Cereibacter sphaeroides [Bobst 2004]
- 37 µmol/min/mg; Saccharomyces cerevisiae [Meshalkina 2008]
- 37 µmol/min/mg (wild-type, pH 7.8, 25°C); Cereibacter sphaeroides [Bobst 2004]
- 4 µmol/min/mg; Spinacia oleracea [Flechner 1996]
- 4.3 µmol/min/mg; Moniliella megachiliensis [Sawada 2009]
- 40 µmol/min/mg; Spinacia oleracea [Demuynck 1990]
- 5.5 µmol/min/mg (recombinant enzyme, pH 7.6, 30°C); Homo sapiens [Mitschke 2010]
- 50.4 µmol/min/mg; Escherichia coli [Sprenger 1995]
- 8.1 µmol/min/mg; Homo sapiens [Schellenberg 1982]
- 9.5 µmol/min/mg (mutant C160E, pH 7.6, 25°C); Cereibacter sphaeroides [Bobst 2004]

References:
[Teige 1989] Teige, M.; Melzer, M.; Suss, K.H. Purification, properties and in situ localization of the amphibolic enzymes D-ribulose 5-phosphate 3-epimerase and transketolase from spinach chloroplasts (1989), Eur. J. Biochem., 252, 237-244.
[Racker 1961] Racker, E. Transketolase (1961), The Enzymes, 2nd Ed. (Boyer, P. D. , Lardy, H. , Myrbäck, K. , eds. ), 5, 397-406.
[Domagk 1965] Domagk, G.F.; Horecker, B.L. Fructose ane erythrose metabolism in Alcaligensis faecalis (1965), Arch. Biochem. Biophys., 109, 342-349.
[Klein 1977] Klein, H.; Brand, K. Purification and properties of transketolase from Candida utilis (1977), Hoppe-Seyler's Z. Physiol. Chem., 358, 1325-1337.
[Demuynck 1990] Demuynck, C.; Fisson, F.; Bennani-Baiti, I.; Samaki, H.; Mani, J.C. Immunoaffinity purification of transketolases from yeast and spnich leaves (1990), Agric. Biol. Chem., 54, 3073-3078.
[Murphy 1982] Murphy, D.J.; Walker, D.A. The properties from transketolase from photosynthetic tissue (1982), Planta, 155, 316-320.
[Kochetov 1982b] Kochetov, G.A. Transketolase from yeast, rat liver, and pig liver (1982), Methods Enzymol., 90, 209-223.
[Philippov 1980] Philippov, P.P.; Shestakova, I.K.; Tikhomirova, N.K.; Kochetov, G.A. Characterization and properties of pig liver transketolase (1980), Biochim. Biophys. Acta, 613, 359-369.
[Mocali 1989] Mocali, A.; Paoletti, F. Transketolase from human leukocytes. Isolation, properties and induction of polyclonal antibodies (1989), Eur. J. Biochem., 180, 213-219.
[Takeuchi 1986] Takeuchi, T.; Nishino, K.; Itokawa, Y. Purification and characterization of, and preparation of an antibody to, transketolase from human red blood cells (1986), Biochim. Biophys. Acta, 872, 24-32.
[Schellenberg 1982] Schellenberg, G.D.; Wilson, N.M.; Copeland, B.R.; Furlong, C.E. Transketolase from human red blood cells (1982), Methods Enzymol., 90, 223-228.
[Nilsson 1998] Nilsson, U.; Hecquet, L.; Gefflaut, T.; Guerard, C.; Schneider, G. Asp477 is a determinant of the enantioselectivity in yeast transketolase (1998), FEBS Lett., 424, 49-52.
[Flechner 1996] Flechner, A.; Dressen, U.; Westhoff, P.; Henze, K.; Schnarrenberger, C.; Martin, W. Molecular characterization of transketolase (EC 2.2.1.1) active in the Calvin cycle of spinach chloroplasts (1996), Plant Mol. Biol., 32, 475-484.
[Sprenger 1995] Sprenger, G.A.; Schoerken, U.; Sprenger, G.; Sahm, H. Transketolase A of Escherichia coli K12. Purification and properties of the enzyme from recombinant strains (1995), Eur. J. Biochem., 230, 525-532.
[Bobst 2004] Bobst, C.E.; Tabita, F.R. The role of cysteine 160 in thiamine diphosphate binding of the Calvin-Benson-Bassham cycle transketolase of Rhodobacter sphaeroides (2004), Arch. Biochem. Biophys., 426, 43-54.
[Veitch 2004] Veitch, N.J.; Maugeri, D.A.; Cazzulo, J.J.; Lindqvist, Y.; Barrett, M.P. Transketolase from Leishmania mexicana has a dual subcellular localization (2004), Biochem. J., 382, 759-767.
[Golbik 2005] Golbik, R.; Meshalkina, L.E.; Sandalova, T.; Tittmann, K.; Fiedler, E.; Neef, H.; Konig, S.; Kluger, R.; Kochetov, G.A.; Schneider, G.; Hubner, G. Effect of coenzyme modification on the structural and catalytic properties of wild-type transketolase and of the variant E418A from Saccharomyces cerevisiae (2005), Febs J., 272, 1326-1342.
[Lee 2008] Lee, J.Y.; Cheong, D.E.; Kim, G.J. A novel assay system for the measurement of transketolase activity using xylulokinase from Saccharomyces cerevisiae (2008), Biotechnol. Lett., 30, 899-904.
[Yurshev 2007] Yurshev, V.A.; Sevostyanova, I.A.; Solovjeva, O.N.; Zabrodskaya, S.V.; Kochetov, G.A. Nonequivalence of transketolase active centers with respect to acceptor substrate binding (2007), Biochem. Biophys. Res. Commun., 361, 1044-1047.
[Meshalkina 2008] Meshalkina, L.E.; Kochetov, G.A.; Brauer, J.; Huebner, G.; Tittmann, K.; Golbik, R. New evidence for cofactors amino group function in thiamin catalysis by transketolase (2008), Biochem. Biophys. Res. Commun., 366, 692-697.
[Naula 2008] Naula, C.; Alibu, V.P.; Brock, J.M.; Veitch, N.J.; Burchmore, R.J.; Barrett, M.P. A new erythrose 4-phosphate dehydrogenase coupled assay for transketolase (2008), J. Biochem. Biophys. Methods, 70, 1185-1187.
[Hibbert 2007] Hibbert, E.G.; Senussi, T.; Costelloe, S.J.; Lei, W.; Smith, M.E.; Ward, J.M.; Hailes, H.C.; Dalby, P.A. Directed evolution of transketolase activity on non-phosphorylated substrates (2007), J. Biotechnol., 131, 425-432.
[Hibbert 2008] Hibbert, E.G.; Senussi, T.; Smith, M.E.; Costelloe, S.J.; Ward, J.M.; Hailes, H.C.; Dalby, P.A. Directed evolution of transketolase substrate specificity towards an aliphatic aldehyde (2008), J. Biotechnol., 134, 240-245.
[Sevostyanova 2008] Sevostyanova, I.A.; Yurshev, V.A.; Solovjeva, O.N.; Zabrodskaya, S.V.; Kochetov, G.A. Effect of bivalent cations on the interaction of transketolase with its donor substrate (2008), Proteins, 71, 541-545.
[Matosevic 2009] Matosevic, S.; Lye, G.J.; Baganz, F. Design and characterization of a prototype enzyme microreactor: Quantification of immobilized transketolase kinetics (2009), Biotechnol. Prog., 26, 118-126.
[Sawada 2009] Sawada, K.; Taki, A.; Yamakawa, T.; Seki, M. Key role for transketolase activity in erythritol production by Trichosporonoides megachiliensis SN-G42 (2009), J. Biosci. Bioeng., 108, 385-390.
[Meshalkina 2010] Meshalkina, L.E.; Solovjeva, O.N.; Khodak, Y.A.; Drutsa, V.L.; Kochetov, G.A. Isolation and properties of human transketolase (2010), Biochemistry (Moscow), 75, 873-880.
[Mitschke 2010] Mitschke, L.; Parthier, C.; Schroeder-Tittmann, K.; Coy, J.; Luedtke, S.; Tittmann, K. The crystal structure of human transketolase and new insights into its mode of action (2010), J. Biol. Chem., 285, 31559-31570.
[Markert 2014] Markert, B.; Stolzenberger, J.; Brautaset, T.; Wendisch, V.F. Characterization of two transketolases encoded on the chromosome and the plasmid pBM19 of the facultative ribulose monophosphate cycle methylotroph Bacillus methanolicus (2014), BMC Microbiol., 14, 7.
[Payongsri 2015] Payongsri, P.; Steadman, D.; Hailes, H.C.; Dalby, P.A. Second generation engineering of transketolase for polar aromatic aldehyde substrates (2015), Enzyme Microb. Technol., 71, 45-52 .
[Shaw 2018] Shaw, J.A.; Henard, C.A.; Liu, L.; Dieckman, L.M.; Vazquez-Torres, A.; Bourret, T.J. Salmonella enterica serovar Typhimurium has three transketolase enzymes contributing to the pentose phosphate pathway (2018), J. Biol. Chem., 293, 11271-11282 .
[Hsu 2016] Hsu, L.J.; Hsu, N.S.; Wang, Y.L.; Wu, C.J.; Li, T.L. Structural and biochemical interrogation on transketolase from Pichia stipitis for new functionality (2016), Protein Eng. Des. Sel., 29, 513-522 .